Curated chemical-gene interactions, Comparative Toxicogenomics Database
Organism: organism not stated

Interactions in context:
- the compound binds to and results in decreased activity of TRPV1 protein (PMID 16725114, 18572197, 19059400)

Compound: N-(3-methoxyphenyl)-4-chlorocinnamanilide (MeSH C477659)
